Organism: Shewanella frigidimarina (strain NCIMB 400)

Sub-pathway: AMP from IMP
Step 1 of 2: Adenylosuccinate synthetase, gene purA (Sfri_3357), UniProt Q07XS1, EC 6.3.4.4
  IMP + L-aspartate + GTP = N(6)-(1,2-dicarboxyethyl)-AMP + GDP + phosphate + 2 H(+) [RHEA:15753]
  Cofactors: Mg(2+)
  Location: Cytoplasm
  Evidence for the pathway: by sequence model

Pathway: AMP biosynthesis via de novo pathway (purine metabolism) in Shewanella frigidimarina (strain NCIMB 400).
